Reaction: lactate:NAD+,ferredoxin oxidoreductase
KEGG reaction R11676

Equation
Lactate + 2 NAD+ + 2 Reduced ferredoxin <=> Pyruvate + 2 NADH + 2 Oxidized ferredoxin

Compounds
* NAD+ (C00003, C21H28N7O14P2)
* NADH (C00004, C21H29N7O14P2)
* Pyruvate (C00022, C3H4O3)
* Reduced ferredoxin (C00138)
* Oxidized ferredoxin (C00139)
* Lactate (C01432, C3H6O3)

Substrate-product pairs
* Pyruvate / Lactate (RC00044)

Enzymes
* 1.3.1.111 geranylgeranyl-bacteriochlorophyllide a reductase (EC 1.1.1.436)

Cross-references
* RHEA: 46967
